Histone N6-methyl-L-lysine (cpd12372) in ModelSEED biochemistry

formula C8H16N3O2R2, charge 1, mass 187.0; SMILES *NC(=O)[C@H](CCCC[NH2+]C)NC(*)=O

Synonyms: CPD-8579; a [histone] N6-methyl-L-lysine

KEGG C03702; MetaCyc CPD-8579; BiGG Nmelys

Formed in:
- S-Adenosyl-L-methionine + Histone-L-lysine <=> S-Adenosyl-homocysteine + H+ + Histone N6-methyl-L-lysine (rxn06537, EC 2.1.1.43)
- S-Adenosyl-L-methionine + BCCP-monomers <=> S-Adenosyl-homocysteine + H+ + Histone N6-methyl-L-lysine (rxn42504, EC 2.1.1.43)